tautomycetin biosynthetic gene cluster from Streptomyces sp. CK4412 (MIBiG BGC0000157)

Organism: Streptomyces sp. CK4412 (NCBI taxon 404220)
Biosynthetic class: PKS
Locus: DQ983361.1
Annotation: completeness unknown, quality questionable.

Compounds
- tautomycetin: C33H50O10, 606.3404 Da; SMILES CC\C(C=C)=C/C(=O)CC(C)CC(C)CCC(O)C(C)C(=O)CC(O)C(C)C(C)OC(=O)C[C@@H](O)C1=C(C)C(=O)OC1=O; bioactivity: antifungal, cytotoxic; database ids npatlas:NPA02249, pubchem:6439037

Genes, in cluster order
- ABI94372.1: TMC biosynthetic enzyme L7
- ABI94373.1: TMC biosynthetic enzyme L6
- ABI94374.1: TMC biosynthetic enzyme L5. predicted role: biosynthetic, additional; domain order TauD
- ABI94375.1: TMC biosynthetic enzyme L4
- ABI94376.1: TMC biosynthetic enzyme L3
- ABI94377.1: TMC biosynthetic enzyme L2. predicted role: biosynthetic, additional
- ABI94378.1: TMC biosynthetic enzyme L1
- ABI94379.1: tautomycetin biosynthetic PKS. predicted role: biosynthetic; domain order PKS_KS(Hybrid-KS) - PKS_AT - ACP - PKS_KS(Modular-KS) - PKS_AT - PKS_DH - PKS_KR - PKS_PP - PKS_KS(Modular-KS) - PKS_AT - PKS_KR - PKS_PP - PKS_KS(Modular-KS) - PKS_AT - PKS_DH - PKS_KR - PKS_PP - PKS_KS(Modular-KS) - PKS_AT - PKS_DH - PKS_KR - PKS_PP - PKS_KS(Modular-KS) - PKS_AT - PKS_DH - PKS_ER - PKS_KR - ACP
- ABI94380.1: tautomycetin biosynthetic PKS. predicted role: biosynthetic; domain order PKS_KS(Modular-KS) - PKS_AT - PKS_DH - PKS_ER - PKS_KR - PKS_PP - PKS_KS(Modular-KS) - PKS_AT - PKS_DH - PKS_ER - PKS_KR - PKS_PP - PKS_KS(Modular-KS) - PKS_AT - PKS_DH - PKS_KR - PKS_PP - PKS_KS(Modular-KS) - PKS_AT - PKS_KR - PKS_PP - Thioesterase
- ABI94381.1: TMC biosynthetic enzyme R1. predicted role: biosynthetic, additional; domains Flavoprotein
- ABI94382.1: TMC biosynthetic enzyme R2
- ABI94383.1: TMC biosynthetic enzyme R3. predicted role: biosynthetic, additional; domain order PKS_ER
- ABI94384.1: TMC biosynthetic enzyme R4. predicted role: biosynthetic, additional
- ABI94385.1: TMC biosynthetic enzyme R5. predicted role: regulatory

References: PMID 17379718